Pathway figure: GC-MS Metabolite and Transcriptome Analyses Reveal the Differences of Volatile Synthesis and Gene Expression Profiling between Two Apple Varieties
Paper: GC-MS Metabolite and Transcriptome Analyses Reveal the Differences of Volatile Synthesis and Gene Expression Profiling between Two Apple Varieties. Shunbo Yang, et al. Int J Mol Sci. 2022 Mar;23(6):2939. PMC8951106, F5

Caption: Expression profiles of differentially expressed genes (DEGs) involved in sesquiterpene and phenylpropanoid metabolism pathways between the Granny Smith and Jonagold apples. (a) Biosynthetic pathway for α-farnesene. (b) Biosynthetic pathway for estragole.
